Reaction: UDP-3-O-[(3R)-3-hydroxyacyl]-N-acetyl-alpha-D-glucosamine amidohydrolase
KEGG reaction R12926

## Equation
UDP-3-O-[(3R)-3-hydroxyacyl]-N-acetyl-alpha-D-glucosamine + H2O <=> UDP-3-O-[(3R)-3-hydroxyacyl]-alpha-D-glucosamine + Acetate

## Compounds
  H2O (C00001, H2O)
  Acetate (C00033, C2H4O2)
  UDP-3-O-[(3R)-3-hydroxyacyl]-alpha-D-glucosamine (C22409, C18H28N3O18P2R)
  UDP-3-O-[(3R)-3-hydroxyacyl]-N-acetyl-alpha-D-glucosamine (C22418, C20H30N3O19P2R)

## Substrate-product pairs
  UDP-3-O-[(3R)-3-hydroxyacyl]-alpha-D-glucosamine / UDP-3-O-[(3R)-3-hydroxyacyl]-N-acetyl-alpha-D-glucosamine (RC00166)

## Enzymes
  UDP-3-O-acyl-N-acetylglucosamine deacetylase (EC 3.5.1.108)
